Caption: Simplified apoptotic and NETosis pathways in neutrophils. Normal apoptotic pathway involves neutrophil degranulation and phagocytosis of pathogens, initiating neutrophil apoptosis. The apoptotic neutrophil is then phagocytosed by macrophages promoting inflammatory resolution. CF neutrophils are biased towards undergoing NETosis in response to bacteria and other inflammatory stimuli, rather than the apoptotic pathway. In response to infectious stimuli, CF neutrophils expel NETs containing DNA, histone fragments and various pro-inflammatory neutrophil contents, such as neutrophil elastases which can directly or indirectly, through cell interactions, induce inflammation. Macrophages interact with the NETs, resulting in stimulation of Th17 cells, leading to neutrophil influx and further inflammation. Progressive inflammation triggered by sustained NET formation and release of toxic contents can damage the lung architecture.
Paper: Anti-Inflammatory Influences of Cystic Fibrosis Transmembrane Conductance Regulator Drugs on Lung Inflammation in Cystic Fibrosis. Kiera H. Harwood, et al. Int J Mol Sci. 2021 Jul;22(14):7606. PMC8306345, F5
Pathway figure: Anti-Inflammatory Influences of Cystic Fibrosis Transmembrane Conductance Regulator Drugs on Lung Inflammation in Cystic Fibrosis
